Comparative Transcriptome Analysis of Differentially Expressed Genes and Signaling Pathways between XY and YY Testis in Yellow Catfish
Comparative Transcriptome Analysis of Differentially Expressed Genes and Signaling Pathways between XY and YY Testis in Yellow Catfish. Junjie Wu, et al. PLoS One. 2015;10(8):e0134626. PMC4524600, F6

YY highly expressed unigenes are shown in green and XY highly expressed unigenes are shown in red. The numbers in parentheses indicate the value of fold-change (RPKM value of XY/ RPKM value of YY).

Possible Homo sapiens genes, matched automatically to the figure's text: KISS1, LTB4R, MLNR, CALCR, OXTR, SSTR2, GRPR, GHR, PRLR, BDKRB2
